# CEBPA
Type: protein
Organism: Homo sapiens
Identifier: P49715
Protein name: CCAAT/enhancer-binding protein alpha

Curated causal relations that act on it:
1. 3-isobutyl-1-methyl-7H-xanthine (small molecule) up-regulates CEBPA (indirect).
  Evidence (PMID 11279134; Homo sapiens): The differentiation of 3t3-l1 preadipocytes is regulated in part by a cascade of transcriptional events involving activation of the ccaat/enhancer-binding proteins (c/ebps) and peroxisome proliferator-activated receptor gamma (ppargamma) by dexamethasone (dex), 3-isobutyl-1-methylxanthine (mix), and insulin
2. 3-isobutyl-1-methylxanthine (chemical) up-regulates CEBPA (indirect).
  Evidence (PMID 11279134; Homo sapiens): The differentiation of 3t3-l1 preadipocytes is regulated in part by a cascade of transcriptional events involving activation of the ccaat/enhancer-binding proteins (c/ebps) and peroxisome proliferator-activated receptor gamma (ppargamma) by dexamethasone (dex), 3-isobutyl-1-methylxanthine (mix), and insulin
3. INS (Insulin) up-regulates CEBPA (indirect).
  Evidence (PMID 11279134; Homo sapiens): The differentiation of 3t3-l1 preadipocytes is regulated in part by a cascade of transcriptional events involving activation of the ccaat/enhancer-binding proteins (c/ebps) and peroxisome proliferator-activated receptor gamma (ppargamma) by dexamethasone (dex), 3-isobutyl-1-methylxanthine (mix), and insulin
4. dexamethasone (chemical) up-regulates CEBPA (indirect).
  Evidence (PMID 11279134; Homo sapiens): The differentiation of 3t3-l1 preadipocytes is regulated in part by a cascade of transcriptional events involving activation of the ccaat/enhancer-binding proteins (c/ebps) and peroxisome proliferator-activated receptor gamma (ppargamma) by dexamethasone (dex), 3-isobutyl-1-methylxanthine (mix), and insulin
5. GSK3B (Glycogen synthase kinase-3 beta) up-regulates the activity of CEBPA by phosphorylation at Thr226 (HLQPGHPtPPPTPVP), Thr230 (GHPTPPPtPVPSPHP).
  Evidence (PMID 10567568; Mus musculus, NIH-3T3 cell): Glycogen synthase kinase 3 (GSK3) phosphorylates T222 and T226, causing a conformational change in C/EBPα. GSK3-mediated phosphorylation does not, in itself, dramatically alter the activity of C/EBPα in our assays. phosphorylation of C/EBPalpha and other substrates by GSK3 may be required for adipogenesis, since treatment of differentiating preadipocytes with lithium inhibits their conversion to adipocytes.
6. CEBPA (CCAAT/enhancer-binding protein alpha) up-regulates the quantity of CEBPA by transcriptional regulation.
  Evidence (PMID 11283671; Homo sapiens, myeloid leukemia cell): Here, we demonstrate that C/EBPα indeed activates its promoter in transient transfection assays in myeloid cells.
7. CREBL2 (cAMP-responsive element-binding protein-like 2) increases the expression of CEBPA by transcriptional regulation (indirect).
  Evidence (PMID 21728997; Mus musculus, 3T3-L1 cell): Accordingly, the results of QPCR and immunoblot analysis showed that during adipogenesis, both the mRNA (Figures 4D and 4E) and protein (Figure 4F) levels of PPARγ , as well as C/EBPα, in 3T3-L1 preadipocytes transfected with either siCREBL2-1 or siCREBL2-2 were significantly decreased compared with the control (P < 0.05), suggesting that knockdown of CREBL2 protein suppress 3T3-L1 preadipocyte differentiation via inhibition of PPARγ and C/EBPα expression.
8. ERK1/2 (protein family: MAPK3, MAPK1) up-regulates CEBPA by transcriptional regulation (indirect).
  Evidence (PMID 12270934; Mus musculus, 3T3-L1 cell): We demonstrate that exposure of post-confluent 3T3-L1 preadipocytes to insulin, isobutylmethylxanthine (MIX), dexamethasone (DEX), and fetal bovine serum induces a rapid but transient activation of MEK1 as indicated by extensive phosphorylation of ERK1 and ERK2 during the initial 2 h of adipogenesis. We further show that activation of MEK1 significantly enhances the transactivation of the C/EBPalpha minimal promoter during the early phase of the differentiation process.
9. LEF1 (Lymphoid enhancer-binding factor 1) increases the expression of CEBPA by transcriptional regulation (indirect).
  Evidence (PMID 19620402; Homo sapiens): We have identified LEF-1 as a decisive transcription factor in granulopoiesis controlling proliferation and granulocytic differentiation by direct activation of its target gene, C/EBPalpha.
10. MAP2K1 (Dual specificity mitogen-activated protein kinase kinase 1) increases the expression of CEBPA by transcriptional regulation (indirect).
  Evidence (PMID 12270934; Mus musculus, 3T3-L1 cell): We further show that activation of mek1 significantly enhances the transactivation of the c/ebpalpha minimal promoter during the early phase of the differentiation process.
11. MEK1/2 (protein family: MAP2K2, MAP2K1) increases the expression of CEBPA by transcriptional regulation (indirect).
  Evidence (PMID 12270934; Mus musculus, 3T3-L1 cell): We further show that activation of mek1 significantly enhances the transactivation of the c/ebpalpha minimal promoter during the early phase of the differentiation process.
12. NR3C1 (Glucocorticoid receptor) increases the expression of CEBPA by transcriptional regulation.
  Evidence (PMID 27777311; Mus musculus, preadipocyte cell line): We show that in addition, DEX-bound GR directly promotes the expression of adipogenic TFs, including C/EBPβ, Klf5, Klf9, and C/EBPα
  Evidence (PMID 11279134; Mus musculus, 3T3-L1 cell): The differentiation of 3T3-L1 preadipocytes is regulated in part by a cascade of transcriptional events involving activation of the CCAAT/enhancer-binding proteins (C/EBPs) and peroxisome proliferator-activated receptor gamma (PPARgamma) by dexamethasone (DEX), 3-isobutyl-1-methylxanthine (MIX), and insulin
13. PPARG (Peroxisome proliferator-activated receptor gamma) up-regulates the activity of CEBPA by transcriptional regulation (indirect).
  Evidence (PMID 16431920; Mus musculus, MEF cell, 3T3-L1 cell, 3T3-Swiss albino cell; Dislodging hdac1 from the promoter): These data suggest that c/ebp beta activates a single unified pathway of adipogenesis involving its stimulation of ppargamma expression, which then activates c/ebp alpha expression by dislodging hdac1 from the promoter for degradation in the proteasome
14. SOX6 (Transcription factor SOX-6) increases the expression of CEBPA by transcriptional regulation.
  Evidence (PMID 26893351; Homo sapiens): We found that SOX6 regulates adipogenesis in vertebrate species by activating adipogenic regulators including PPARγ, C/EBPα and MEST
15. USF1 (Upstream stimulatory factor 1) increases the expression of CEBPA by transcriptional regulation (indirect).
  Evidence (PMID 7862113; Homo sapiens): Our studies show that the human C/EBPa protein stimulates USF to bind to a USF consensus element within C/EBPa promoter and activates it by two- to threefold.The mechanism by which C/EBPa enhances USF binding and transactivation is currently under study.
16. CTNNB1 (Catenin beta-1) down-regulates CEBPA (indirect).
  Evidence (PMID 10937998; Homo sapiens, myoblast): Wnt-10b, is a molecular switch that governs adipogenesis. Wnt signaling maintains preadipocytes in an undifferentiated state through inhibition of the adipogenic transcription factors ccaat/enhancer binding protein alpha (c/ebpalpha) and peroxisome proliferator- activated receptor gamma (ppargamma).
17. FZD1 (Frizzled-1) down-regulates CEBPA (indirect).
  Evidence (PMID 10937998; Homo sapiens, myoblast): Wnt signaling maintains preadipocytes in an undifferentiated state through inhibition of the adipogenic transcription factors ccaat/enhancer binding protein alpha (c/ebpalpha) and peroxisome proliferator- activated receptor gamma (ppargamma)
18. FZD2 (Frizzled-2) down-regulates CEBPA (indirect).
  Evidence (PMID 10937998; Homo sapiens, myoblast): Wnt signaling maintains preadipocytes in an undifferentiated state through inhibition of the adipogenic transcription factors ccaat/enhancer binding protein alpha (c/ebpalpha) and peroxisome proliferator- activated receptor gamma (ppargamma)
19. FZD5 (Frizzled-5) down-regulates CEBPA (indirect).
  Evidence (PMID 10937998; Homo sapiens): Wnt signaling maintains preadipocytes in an undifferentiated state through inhibition of the adipogenic transcription factors ccaat/enhancer binding protein alpha (c/ebpalpha) and peroxisome proliferator- activated receptor gamma (ppargamma)
20. AML1-ETO (fusion protein) down-regulates the activity of CEBPA by binding.
  Evidence (PMID 11283671; Homo sapiens, U-937 cell): AML1–ETO inhibits CEBPA autoregulation in myeloid cells.[…]It was also demonstrated that AML1–ETO and C/EBPα physically interact in vivo.
  Evidence (PMID 11283671; Homo sapiens, leukemia cell): Here we show that AML1–ETO blocks C/EBPα –dependent activation of its own promoter and thereby inhibits autoregulation.
21. GATA3 (Trans-acting T-cell-specific transcription factor GATA-3) down-regulates CEBPA by binding.
  Evidence (PMID 17139329; Homo sapiens): Whereas others, such as GATA2/3 and SMAD3, physically interact with C/EBPα to inhibit its transcriptional activity on the Pparg2 promoter.
22. NR0B2 (Nuclear receptor subfamily 0 group B member 2) down-regulates the activity of CEBPA by binding.
  Evidence (PMID 17094771; Homo sapiens): SHP repressed C/EBPalpha (CCAAT/enhancer-binding protein alpha)-driven transcription of PEPCK through direct interaction with C/EBPalpha protein both in vitro and in vivo. The formation of an active transcriptional complex of C/EBPalpha and its binding to DNA was inhibited by SHP, resulting in the inhibition of PEPCK gene transcription.
23. SMAD3 (SMAD family member 3) down-regulates the activity of CEBPA by binding.
  Evidence (PMID 12524424; Mus musculus): Thus, repression of the activity of C/EBPs by Smad3/4 at C/EBP binding sites inhibited transcription from the PPAR2 and leptin promoters
24. SMAD3/SMAD4 (complex: SMAD3, SMAD4) down-regulates the activity of CEBPA by binding.
  Evidence (PMID 12524424; Homo sapiens): C/EBPbeta and C/EBPdelta were found to physically interact with Smad3 and Smad4, and Smad3 cooperated with Smad4 and TGF-beta signaling to repress the transcriptional activity of C/EBPs.
25. Gbeta (protein family: GNB5, GNB3, GNB1, GNB2, GNB4) down-regulates CEBPA by phosphorylation.
  Evidence (PMID 14701740; Homo sapiens, monocyte; inferred from 70% family members): Ccaat/enhancer-binding protein alpha (c/ebpalpha) is one of the key transcription factors that mediate lineage specification and differentiation of multipotent myeloid progenitors into mature granulocytes.Here we report that inducers of monocyte differentiation inhibit the alternate cell fate choice, that of granulopoiesis, through inhibition of c/ebpalpha. This inhibition is mediated by extracellular signal-regulated kinases 1 and/or 2 (erk1/2), which interact with c/ebpalpha through an fxfp docking site and phosphorylate serine 21.
26. MAPK1 (Mitogen-activated protein kinase 1) down-regulates CEBPA by phosphorylation at Ser21 (PMSSHLQsPPHAPSS).
  Evidence (PMID 14701740; Homo sapiens, monocyte): Ccaat/enhancer-binding protein alpha (c/ebpalpha) is one of the key transcription factors that mediate lineage specification and differentiation of multipotent myeloid progenitors into mature granulocytes.Here we report that inducers of monocyte differentiation inhibit the alternate cell fate choice, that of granulopoiesis, through inhibition of c/ebpalpha. This inhibition is mediated by extracellular signal-regulated kinases 1 and/or 2 (erk1/2), which interact with c/ebpalpha through an fxfp docking site and phosphorylate serine 21.
27. MAPK3 (Mitogen-activated protein kinase 3) down-regulates CEBPA by phosphorylation at Ser21 (PMSSHLQsPPHAPSS).
  Evidence (PMID 14701740; Homo sapiens, monocyte): Ccaat/enhancer-binding protein alpha (c/ebpalpha) is one of the key transcription factors that mediate lineage specification and differentiation of multipotent myeloid progenitors into mature granulocytes.Here we report that inducers of monocyte differentiation inhibit the alternate cell fate choice, that of granulopoiesis, through inhibition of c/ebpalpha. This inhibition is mediated by extracellular signal-regulated kinases 1 and/or 2 (erk1/2), which interact with c/ebpalpha through an fxfp docking site and phosphorylate serine 21.
28. PCSK7 (Proprotein convertase subtilisin/kexin type 7) down-regulates CEBPA by phosphorylation.
  Evidence (PMID 19544470; Homo sapiens, neutrophil): Addition of active p38a induced phosphorylation of wild-type c/ebp_? (c/ebp_?WT) on serine 21
29. PRKCD (Protein kinase C delta type) destabilizes CEBPA by phosphorylation at Ser21 (PMSSHLQsPPHAPSS).
  Evidence (PMID 23814099; Homo sapiens): We next demonstrated by immunoprecipitation that IL-32β interacted with PKCδ and C/EBPα, thereby mediating C/EBPα Ser-21 phosphorylation by PKCδ.
  Evidence (PMID 23473759; Homo sapiens): This pathway is triggered by activation of PKCdelta, and activated PKCdelta enhanced the phosphorylation of C/EBPalpha, which consequently led to its cytoplasmic translocation, transcriptional inactivation, ubiquitination and degradation.
30. UBE2I (SUMO-conjugating enzyme UBC9) down-regulates the activity of CEBPA by sumoylation at Lys161 (ALRPLVIkQEPREED).
  Evidence (PMID 12511558; in vitro): C/EBPalpha interacts directly with the E2 SUMO-conjugating enzyme Ubc9 and can be SUMOylated in vitro using purified recombinant components. Our results indicate that SUMO modification of SC motifs provides a means to rapidly control higher order interactions among transcription factors and suggests that SUMOylation may be a general mechanism to limit transcriptional synergy.
31. DDIT3 (DNA damage-inducible transcript 3 protein) down-regulates the quantity of CEBPA by transcriptional regulation.
  Evidence (PMID 7588595; Mus musculus): We find that expression of CHOP, a nuclear protein that dimerizes avidly with C/EBP isoforms alpha and beta and directs the resulting heterodimer away from classic C/EBP-binding sites, markedly inhibits this differentiation process.
32. FLT3 (Receptor-type tyrosine-protein kinase FLT3) represses the expression of CEBPA by transcriptional regulation (indirect).
  Evidence (PMID 16146838; Homo sapiens): Oncogenic mutations of Flt3 also result in the activation of aberrant signaling pathways, including strong activation of STAT5, induction of STAT target genes, and repression of myeloid transcription factors c/EBP-3 and Pu.1.
  Evidence (PMID 14592841; Mus musculus): Thus, induction of C/EBPα and PU.1 expression is inhibited in 32D cells due to the expression of FLT3/ITD
33. GATA1 (Erythroid transcription factor) represses the expression of CEBPA by transcriptional regulation (indirect).
  Evidence (PMID 19825991; Mus musculus, MEL cell): Gene expression arrays identified components of the PU.1-dependent transcriptome negatively regulated by GATA-1 in MEL cells, including CCAAT/enhancer binding protein alpha (Cebpa) and core-binding factor, beta subunit (Cbfb), which encode two key hematopoietic transcription factors.
34. HDAC1 (Histone deacetylase 1) down-regulates CEBPA by transcriptional regulation.
  Evidence (PMID 16431920; Homo sapiens): These data suggest that c/ebp beta activates a single unified pathway of adipogenesis involving its stimulation of ppargamma expression, which then activates c/ebp alpha expression by dislodging hdac1 from the promoter for degradation in the proteasome
35. HDAC1 (Histone deacetylase 1) represses the expression of CEBPA by transcriptional regulation (indirect).
  Evidence (PMID 16431920; Homo sapiens): These data suggest that c/ebp beta activates a single unified pathway of adipogenesis involving its stimulation of ppargamma expression, which then activates c/ebp alpha expression by dislodging hdac1 from the promoter for degradation in the proteasome
36. KLF3 (Krueppel-like factor 3) represses the expression of CEBPA by transcriptional regulation (indirect).
  Evidence (PMID 18391014; Homo sapiens): We find that c/ebpalpha is derepressed in klf3 and ctbp knockout fibroblasts and adipocytes from klf3 knockout mice.
37. KLF3 (Krueppel-like factor 3) down-regulates CEBPA by transcriptional regulation (indirect).
  Evidence (PMID 18391014; Homo sapiens): We find that c/ebpalpha is derepressed in klf3 and ctbp knockout fibroblasts and adipocytes from klf3 knockout mice.
38. NUP98-HOXA9 (fusion protein) represses the expression of CEBPA by transcriptional regulation (indirect).
  Evidence (PMID 17442773; Homo sapiens): Over 102 cytoplasmic mRNAs were significantly altered in K562 myeloid leukemic cells transduced with NUP98‐HOXA9, 92 being increased and only 10 decreased. The transcription factor CCAAT enhancer binding protein‐α (C/EBPα), a tumor suppressor gene and a crucial regulator of granulopoiesis through inhibition of c‐JUN, was downmodulated by NUP98‐HOXA9
39. PML-RARalpha (fusion protein) represses the expression of CEBPA by transcriptional regulation (indirect).
  Evidence (PMID 19797526; Homo sapiens): We therefore conclude that PML-RARα–mediated repression of C/EBPα is driven through a DNA methylation pathway. In accordance with this finding, a recent study in human APL samples described increased C/EBPα promoter methylation, consistent with the ability of PML-RARα to recruit corepressor complexes. Moreover, the PML-RARα effect on C/EBPα repression does not seem to be mediated via direct binding.